O1b-O7a:*-C7a:N1b-N1b
KEGG reaction class RC01050 (atom-type changes at the reaction centre, the different atoms and the matched atoms)

Substrate-product pairs:
  N-(Acetyloxy)benzenamine / Hydroxylaminobenzene
  N-Acetoxy-4-aminobiphenyl / N-Hydroxy-4-aminobiphenyl

Reactions:
  Acetyl-CoA + Hydroxylaminobenzene <=> CoA + N-(Acetyloxy)benzenamine (R04024)
  N-Hydroxy-4-acetylaminobiphenyl + N-Hydroxy-4-aminobiphenyl <=> N-Hydroxy-4-aminobiphenyl + N-Acetoxy-4-aminobiphenyl (R04271)
